EC 2.7.2.6: formate kinase

Class: Transferases (EC 2.-.-.-) > Transferring phosphorus-containing groups (EC 2.7.-.-) > Phosphotransferases with a carboxy group as acceptor (EC 2.7.2.-)
Reaction catalysed:
- formate + ATP = formyl phosphate + ADP
Rhea reactions: formate + ATP = formyl phosphate + ADP (RHEA:16009)
